A schematic presentation of the influence of C4B gene number on host immune functions and microbiota in paediatric inflammatory bowel disease
C4B gene influences intestinal microbiota through complement activation in patients with paediatric‐onset inflammatory bowel disease. E. Nissilä, et al. Clin Exp Immunol. 2017 Dec;190(3):394-405. PMC5680072, F4

A schematic presentation of the influence of C4B gene number on host immune functions and microbiota in paediatric inflammatory bowel disease. (a) The complement system can be initiated in three distinct ways: the classical, the lectin or the alternative pathway. (b) These pathways merge to activate C3 to C3a and C3b and continue as a common terminal pathway. (c) If the complement system is activated fully it leads to the removal of bacteria through bacteriolysis by the membrane attack complex or phagocytosis of C3b/iC3b‐opsonized bacteria by neutrophils or macrophages. The genetically normal situation with the presence of one to two C4B genes in children with inflammatory bowel disease (IBD) in this study is linked to a stronger complement activation, intestinal inflammation and lower diversity in microbiota. Patients without C4B genes have less complement activation, intestinal inflammation and healthier type microbiota. Thereby, they seem to be protected from the inflammatory state and disturbed microbiota. C4 is shown in red. Complement activation was measured from bacteria‐stimulated IBD patient serum by analysing C3a and soluble terminal complement complex (SC5b‐9) levels (shown in green). C3a = C3 activation product, an anaphylatoxin; C4 = complement component 4; TCC = terminal complement complex including complement proteins C5b–C9. TCC indicates both the soluble form (SC5b‐9) and the complement membrane attack complex (MAC).
